# GT1b
KEGG compound C06140
Also called: Neu5Ac-alpha2->3Gal-beta1->3GalNAc-beta1->4(Neu5Ac-alpha2->8Neu5Ac-alpha2->3)Gal-beta1->4Glc-beta1->1'Cer; Neu5Ac-alpha2->3Gal-beta1->3GalNAc-beta1->4(Neu5Ac-alpha2->8Neu5Ac-alpha2->3)LacCer

[Properties]
Formula: C78H130N5O47R

[Reactions]
CMP-N-acetylneuraminate + N-Acetylneuraminyl-D-galactosyl-N-acetyl-D-galactosaminyl-(N-acetylneuraminyl)-D-galactosyl-D-glucosylceramide <=> CMP + GT1b (R04661, EC 2.4.3.8)
CMP-N-acetylneuraminate + GT1b <=> CMP + GQ1 (R05114, EC 2.4.99.-)
GT1b + N-Acetylneuraminate <=> GQ1 + H2O (R05115, EC 3.2.1.18)
CMP-N-acetylneuraminate + GD1b <=> CMP + GT1b (R05116, EC 2.4.3.2)
GT1b + H2O <=> GD1b + N-Acetylneuraminate (R05117, EC 3.2.1.18)

[Pathways]
IgSF CAM signaling (map04517)

[Networks]
IgSF CAM signaling (nt06546)

[Comment]
Generic compound in reaction hierarchy
Same as: G00116

[Cross-references]
PubChem: 8396
ChEBI: 28058
